Reaction: PMF (MNXM01) [side 1] + Arginyl-Leucyl-Phenylalanine (MNXM744629) [side 1] = PMF (MNXM01) [side 2] + Arginyl-Leucyl-Phenylalanine (MNXM744629) [side 2]
Mass and charge balanced. Transport between compartments.

The same reaction in each source database:
- BiGG: H+ [cytosol] + Arginyl-Leucyl-Phenylalanine [cytosol] = H+ [extracellular] + Arginyl-Leucyl-Phenylalanine [extracellular]

Names: Transport of ArgLeuPhe, Extracellular

Source identifiers: BiGG ARGLEUPHEt
MetaNetX MNXR154731
